Reaction: NADH + D-glucono-1,5-lactone + H(+) = beta-D-glucose + NAD(+)
Mass and charge balanced.
Compounds:
- NADH (MNXM10; chebi:57945), C21H27N7O14P2, charge -2, SMILES NC(=O)C1=CN([C@@H]2O[C@H](COP(=O)([O-])OP(=O)([O-])OC[C@H]3O[C@@H](N4C=NC5=C4N=CN=C5N)[C@H](O)[C@@H]3O)[C@@H](O)[C@H]2O)C=CC1
- D-glucono-1,5-lactone (MNXM1369177; chebi:16217), C6H10O6, charge 0, SMILES O=C1O[C@H](CO)[C@@H](O)[C@H](O)[C@H]1O
- H(+) (MNXM1; mnx:PROTON), H, charge 1, SMILES [H+]
- beta-D-glucose (MNXM1364060; chebi:15903), C6H12O6, charge 0, SMILES OC[C@H]1O[C@@H](O)[C@H](O)[C@@H](O)[C@@H]1O
- NAD(+) (MNXM8; chebi:57540), C21H26N7O14P2, charge -1, SMILES NC(=O)C1=CC=C[N+]([C@@H]2O[C@H](COP(=O)([O-])OP(=O)([O-])OC[C@H]3O[C@@H](N4C=NC5=C4N=CN=C5N)[C@H](O)[C@@H]3O)[C@@H](O)[C@H]2O)=C1

The same reaction in each source database:
- KEGG: beta-D-Glucose + NAD+ <=> D-Glucono-1,5-lactone + NADH + H+
- SABIO-RK: NAD+ + beta-D-Glucose = NADH + H+ + D-Glucono-1,5-lactone
- ModelSEED: NAD + beta-D-Glucose = NADH + H+ + Gluconolactone
- VMH: Nicotinamide adenine dinucleotide + beta D-glucose => h + Nicotinamide adenine dinucleotide - reduced + Gluconolactone

Names: beta-D-glucose:NAD+ 1-oxoreductase; beta-D-Glucose:NAD+ 1-oxoreductase; D-aldohexose dehydrogenase; D-glucose:NAD oxidoreductase; D-glucose:NAD+ 1-oxidoreductase; R01520; glucose 1-dehydrogenase (NAD); glucose 1-dehydrogenase (NAD+); glucose 1-dehydrogenase (NAD(+)); glucose 1-dehydrogenase [NAD(P)(+)]
EC numbers: 1.1.1.118 (glucose 1-dehydrogenase (NAD(+))); 1.1.1.47 (glucose 1-dehydrogenase [NAD(P)(+)])
Source identifiers: KEGG R01520, SABIO-RK 1689, ModelSEED rxn01108, VMH GNOX
MetaNetX MNXR107038
